Organism: Bacillales
Source: RegPrecise 3
Regulator type: Transcription factor
Regulation mode: repressor
Genomes: Bacillus clausii KSM-K16 (2 genes); Bacillus cereus ATCC 14579 (3 genes); Bacillus halodurans C-125 (3 genes)
Most common sites: TTATGGAACCGGTTCCGAAG, TATTGGAACCGGTTCCTAAA, TTGCGGAACCGGTTCCATAA, GAATGGAACCGGTTCCTAAA, TTGTGGAACCGGTTCCTAAA

Regulated gene orthologs, most conserved first:
- scrB (Sucrose-6-phosphate hydrolase (EC 3.2.1.26)): 3 of 3 genomes (ABC3765, BC0774, BH1858)
- scrA (Sucrose-specific PTS, IIBC component (EC 2.7.1.69)): 3 of 3 genomes (ABC3764, BC0775, BH1856)
- scrK (Fructokinase (EC 2.7.1.4)): 2 of 3 genomes (BC0773, BH1857)

Regulog: ScrR2 - Bacillales
Biological process: Sucrose utilization
Effector: Sucrose-6-phosphate
Regulator family: LacI
